Type: protein
Organism: Homo sapiens

Curated causal relations that act on it:
- TLE1 (Transducin-like enhancer protein 1) up-regulates the activity of [this protein] by binding.
  Evidence (PMID 12441302; in vitro): Biochemical and mutational analysis shows that the Six domain of both [this protein] and SIX6 strongly interact with the QD domain of TLE1 and AES. TLE1 over-expression induces an enlargement of the eye field and reinforcesSIX3/SIX6 capability of initiating retina formation
- TLE5 (TLE family member 5) down-regulates the activity of [this protein] by binding.
  Evidence (PMID 12441302; in vitro): Biochemical and mutational analysis shows that the Six domain of both [this protein] and SIX6 strongly interact with the QD domain of TLE1 and AES. AES abrogates [this protein]- and SIX6-induced phenotypes

Regulated entity: SIX3
Identifier: O95343
Protein name: Homeobox protein SIX3